MNXR113685: cyclo(L-leucyl-L-phenylalanyl):oxygen oxidoreductase

Reaction: albonoursin + 2 H2O2 = 2 O2 + cyclo(L-phenylalanyl-L-leucyl)
Mass and charge balanced.
EC numbers: 1.3.3.13 (albonoursin synthase)

The same reaction in each source database:
- KEGG R10329 (cyclo(L-leucyl-L-phenylalanyl):oxygen oxidoreductase): Cyclo(L-leucyl-L-phenylalanyl) + 2 Oxygen <=> Albonoursin + 2 Hydrogen peroxide
- MetaCyc RXN-14310: cyclo(L-leucyl-L-phenylalanyl) + 2 dioxygen => albonoursin + 2 hydrogen peroxide
- Rhea 35531: cyclo(L-phenylalanyl-L-leucyl) + 2 O2 = albonoursin + 2 H2O2
- ModelSEED rxn40161 (cyclo(L-leucyl-L-phenylalanyl):oxygen oxidoreductase): 2 O2 + Cyclo(L-leucyl-L-phenylalanyl) = 2 H2O2 + Albonoursin
